Insights into the Regulation of Rice Seed Storability by Seed Tissue-Specific Transcriptomic and Metabolic Profiling
Insights into the Regulation of Rice Seed Storability by Seed Tissue-Specific Transcriptomic and Metabolic Profiling. Fangzhou Liu, et al. Plants (Basel). 2022 Jun;11(12):1570. PMC9231264, F12a

Differential expressed genes and differential accumulated metabolites mapped on diterpenoid biosynthesis pathway of embryo (A), endosperm (B), and aleurone layer (C).
